Caption: p73 pathway activation in thyroid cancer. (A) ΔNp73α binding on the p53 promoter causes the activation of periostin (1) and a reduction in PTEN expression (blue) (2). Transcriptional repression of the PTEN promoter determines an activation of the PI3K-Akt pathway resulting in MDM2 phosphorylation that enhances MDM2-dependent degradation of p53; (B) TAp73α blocks p53-dependent transcription on the MDM2 promoter. In turn, this leads to reduced MDM2 expression and increased p53 stability.
Paper: New Insights in Thyroid Cancer and p53 Family Proteins. Livia Manzella, et al. Int J Mol Sci. 2017 Jun;18(6):1325. PMC5486146, F4
Pathway figure: p73 pathway activation in thyroid cancer
